Disease: Vitreoretinochoroidopathy
KEGG disease H02078
Category: Nervous system disease

Vitreoretinochoroidopathy (VRCP) is a rare, early-onset retinal dystrophy characterised by distinct bands of circumferential pigmentary degeneration in the peripheral retina and developmental eye defects. ADVIRC is caused by mutations in the bestrophin-1 (BEST1) gene. Bestrophin-1 is a transmembrane protein of the basolateral membrane of the retinal pigment epithelium (RPE) that acts as a chloride channel.

Genes:
BEST1 (bestrophin 1)

Parent group:
Vitreoretinal degeneration

Subgroups:
Microcornea, rod-cone dystrophy, cataract, and posterior staphyloma 2 (MRCS2)

Classification:
Human diseases in ICD-11 classification > 09 Diseases of the visual system > Disorders of the eyeball posterior segment > Disorders of the retina > 9B70  Inherited retinal dystrophies

Cross-references:
ICD-11: 9B70
MeSH: C536352
OMIM: 193220

References:
Carter DA et al. Mislocalisation of BEST1 in iPSC-derived retinal pigment epithelial cells from a family with autosomal dominant vitreoretinochoroidopathy (ADVIRC). Sci Rep 6:33792 (2016) doi:10.1038/srep33792
Burgess R et al. ADVIRC is caused by distinct mutations in BEST1 that alter pre-mRNA splicing. J Med Genet 46:620-5 (2009) doi:10.1136/jmg.2008.059881
Michaelides M et al. Evidence of genetic heterogeneity in MRCS (microcornea, rod-cone dystrophy, cataract, and posterior staphyloma) syndrome. Am J Ophthalmol 141:418-20 (2006) doi:10.1016/j.ajo.2005.09.018
